RHEA:33323: a 1-acyl-sn-glycero-3-phosphate + tetradecanoyl-CoA = a 1-acyl-2-tetradecanoyl-sn-glycero-3-phosphate + CoA

Participants:
- a 1-acyl-sn-glycero-3-phosphate [1-acyl-sn-glycerol 3-phosphate(2−)]: CHEBI:57970; formula C4H6O7PR, charge -2; SMILES *C(=O)OC[C@@H](O)COP(=O)([O-])[O-]
- tetradecanoyl-CoA [myristoyl-CoA(4−)]: CHEBI:57385; formula C35H58N7O17P3S, charge -4; SMILES CCCCCCCCCCCCCC(=O)SCCNC(=O)CCNC(=O)[C@H](O)C(C)(C)COP(=O)([O-])OP(=O)([O-])OC[C@H]1O[C@@H](n2cnc3c(N)ncnc32)[C@H](O)[C@@H]1OP(=O)([O-])[O-]
- a 1-acyl-2-tetradecanoyl-sn-glycero-3-phosphate [1-acyl-2-tetradecanoyl-sn-glycero-3-phosphate(2−)]: CHEBI:64863; formula C18H32O8PR, charge -2; SMILES *C(=O)OC[C@H](COP(=O)([O-])[O-])OC(=O)CCCCCCCCCCCCC
- CoA [coenzyme A(4−)]: CHEBI:57287; formula C21H32N7O16P3S, charge -4; SMILES CC(C)(COP(=O)([O-])OP(=O)([O-])OC[C@H]1O[C@@H](n2cnc3c(N)ncnc32)[C@H](O)[C@@H]1OP(=O)([O-])[O-])[C@@H](O)C(=O)NCCC(=O)NCCS
Reaction SMILES (left to right): *C(=O)OC[C@@H](O)COP(=O)([O-])[O-].CCCCCCCCCCCCCC(=O)SCCNC(=O)CCNC(=O)[C@H](O)C(C)(C)COP(=O)([O-])OP(=O)([O-])OC[C@H]1O[C@@H](N2C=NC3=C2N=CN=C3N)[C@H](O)[C@@H]1OP(=O)([O-])[O-]>>*C(=O)OC[C@]([H])(COP(=O)([O-])[O-])OC(=O)CCCCCCCCCCCCC.CC(C)(COP(=O)([O-])OP(=O)([O-])OC[C@H]1O[C@@H](N2C=NC3=C2N=CN=C3N)[C@H](O)[C@@H]1OP(=O)([O-])[O-])[C@@H](O)C(=O)NCCC(=O)NCCS
Status: approved, chemically balanced.
General form of 1 reaction(s):
- 1-hexadecanoyl-sn-glycero-3-phosphate + tetradecanoyl-CoA = 1-hexadecanoyl-2-tetradecanoyl-sn-glycero-3-phosphate + CoA (RHEA:35899)

Literature: PMID:20694142
